EC 4.2.2.11: guluronate-specific alginate lyase (BRENDA) (part 4 of 6)

Post-translational modification:
- proteolytic modification (recombinant enzyme with signal peptide and without signal peptide with the His-tag consist of 393 and 372 amino acids, respectively); Pseudomonas sp. [Kam 2011]
- proteolytic modification (sequence contains a putative 26-amino-acid signal peptide); Vibrio sp. [Uchimura 2010]
- proteolytic modification (sequence contains a putative signal sequence of 23 amino acids); Vibrio sp. [Uchimura 2010]
- proteolytic modification (sequence contains a signal peptide); Cobetia sp. NAP1 [Yagi 2016]

Variants:
- a truncated protein consisting of the catalytic module degrades alginate into unsaturated oligosaccharides with maximal activity at 30°C, 10°C lower than the temperature for wild-type. Thermostability ranges from 0 to 30°C and highest activity is at pH 7.0; Flammeovirga sp. MY04 [Han 2016]
- engineering of different lyases, each of which cleaves only one of the four possible linkages in alginates: G-G, G-M, M-G, and M-M. The substitutions conferring altered specificity to the mutant enzymes are located in conserved regions in the polysaccharide lyase family 7 alginate lyases. Structure-function analyses suggests that the improved G-G specificity might be caused by increased affinity for nonproductive binding of the alternating G-M structure; Klebsiella pneumoniae [Tondervik 2010]
- A78S (activity against poly(beta-D-mannuronic acid/alpha-L-guluronic acid) is 820 U/mg, against poly(alpha-L-guluronic acid) 938 U/mg. Ratio of activities 1.1); Klebsiella pneumoniae [Tondervik 2010]
- A78S/T89I (activity against poly(beta-D-mannuronic acid/alpha-L-guluronic acid) is 228 U/mg, against poly(alpha-L-guluronic acid) 34.3 U/mg. Ratio of activities 0.2); Klebsiella pneumoniae [Tondervik 2010]
- A78S/T89I/A217E (activity against poly(beta-D-mannuronic acid/alpha-L-guluronic acid) is 187 U/mg, against poly(alpha-L-guluronic acid) 29.8 U/mg. Ratio of activities 0.2); Klebsiella pneumoniae [Tondervik 2010]
- G26E (activity against poly(beta-D-mannuronic acid/alpha-L-guluronic acid) is 692 U/mg, against poly(alpha-L-guluronic acid) 787 U/mg. Ratio of activities 1.1); Klebsiella pneumoniae [Tondervik 2010]
- G26E/P39H (activity against poly(beta-D-mannuronic acid/alpha-L-guluronic acid) is 246 U/mg, against poly(alpha-L-guluronic acid) 19.5 U/mg. Ratio of activities 0.1. In the absence of Ca2+, no detectable activity against G-M linkages); Klebsiella pneumoniae [Tondervik 2010]
- G304V (activity against poly(beta-D-mannuronic acid/alpha-L-guluronic acid) is 828 U/mg, against poly(alpha-L-guluronic acid) 878 U/mg. Ratio of activities 1.1); Klebsiella pneumoniae [Tondervik 2010]
- H202L (site-directed mutagenesis, the mutant shows reduced activity compared to the wild-type enzyme); Saccharophagus degradans [Park 2014]
- H311A (0.3% of wild-type activity); Agrobacterium tumefaciens [Ochiai 2010]
- H415A (site-directed mutagenesis, the mutant shows highly reduced activity compared to the wild-type enzyme); Saccharophagus degradans [Park 2014]
- H531A (inactive); Agrobacterium tumefaciens [Ochiai 2010]
- I51M (activity against poly(beta-D-mannuronic acid/alpha-L-guluronic acid) is 731 U/mg, against poly(alpha-L-guluronic acid) 786 U/mg. Ratio of activities 1.1); Klebsiella pneumoniae [Tondervik 2010]
- I51M/T89I (activity against poly(beta-D-mannuronic acid/alpha-L-guluronic acid) is 227 U/mg, against poly(alpha-L-guluronic acid) 18.8 U/mg. Ratio of activities 0.1); Klebsiella pneumoniae [Tondervik 2010]
- I51M/T89I/G304V (activity against poly(beta-D-mannuronic acid/alpha-L-guluronic acid) is 153 U/mg, against poly(alpha-L-guluronic acid) 13.3 U/mg. Ratio of activities 0.1); Klebsiella pneumoniae [Tondervik 2010]
- N201A (site-directed mutagenesis, inactive mutant); Saccharophagus degradans [Park 2014]
- P39H (activity against poly(beta-D-mannuronic acid/alpha-L-guluronic acid) is 356 U/mg, against poly(alpha-L-guluronic acid) 37 U/mg. Ratio of activities 0.1); Klebsiella pneumoniae [Tondervik 2010]
- P39T (activity against poly(beta-D-mannuronic acid/alpha-L-guluronic acid) is 216 U/mg, against poly(alpha-L-guluronic acid) 71 U/mg. Ratio of activities 0.3); Klebsiella pneumoniae [Tondervik 2010]
- Q149A (site-directed mutagenesis, the mutant shows highly reduced activity compared to the wild-type enzyme); Saccharophagus degradans [Park 2014]
- R199A (4.3% of wild-type activity); Agrobacterium tumefaciens [Ochiai 2010]
- R260A (site-directed mutagenesis, the mutant shows highly reduced activity compared to the wild-type enzyme); Saccharophagus degradans [Park 2014]
- R438A (site-directed mutagenesis, the mutant shows highly reduced activity compared to the wild-type enzyme); Saccharophagus degradans [Park 2014]
- S35R (activity against poly(beta-D-mannuronic acid/alpha-L-guluronic acid) is 443 U/mg, against poly(alpha-L-guluronic acid) 448 U/mg. Ratio of activities 1.0); Klebsiella pneumoniae [Tondervik 2010]
- S35R/P39T (activity against poly(beta-D-mannuronic acid/alpha-L-guluronic acid) is 32.6 U/mg, against poly(alpha-L-guluronic acid) 6.9 U/mg. Ratio of activities 0.2); Klebsiella pneumoniae [Tondervik 2010]
- S35R/P39T/A224V (activity against poly(beta-D-mannuronic acid/alpha-L-guluronic acid) is 43 U/mg, against poly(alpha-L-guluronic acid) 3.4 U/mg. Ratio of activities 0.1); Klebsiella pneumoniae [Tondervik 2010]
- S37I (activity against poly(beta-D-mannuronic acid/alpha-L-guluronic acid) is 53.8 U/mg, against poly(alpha-L-guluronic acid) 4.3 U/mg. Ratio of activities 0.1); Klebsiella pneumoniae [Tondervik 2010]
- S86L (activity against poly(beta-D-mannuronic acid/alpha-L-guluronic acid) is 31 U/mg, against poly(alpha-L-guluronic acid) 9.1 U/mg. Ratio of activities 0.3); Klebsiella pneumoniae [Tondervik 2010]
- T185N (NCR-truncated protein, mutant has lost its M-producing capability but retained the ability to yield G units by almost completely degrading 2-aminobenzamide-labeled G4 chains. Mutant T185N can degrade 2-aminobenzamide-labeled G5 and 2-aminobenzamide-labeled M5 fractions at greater proportions than wild-type); Flammeovirga sp. MY04 [Cheng 2017]
- T85A (activity against poly(beta-D-mannuronic acid/alpha-L-guluronic acid) 24.8 is U/mg, against poly(alpha-L-guluronic acid) 4.4 U/mg. Ratio of activities 0.32); Klebsiella pneumoniae [Tondervik 2010]
- T89I (activity against poly(beta-D-mannuronic acid/alpha-L-guluronic acid) is 218 U/mg, against poly(alpha-L-guluronic acid) 31 U/mg. Ratio of activities 0.1); Klebsiella pneumoniae [Tondervik 2010]
- V6I (activity against poly(beta-D-mannuronic acid/alpha-L-guluronic acid) is858 U/mg, against poly(alpha-L-guluronic acid) 851 U/mg. Ratio of activities 1.0); Klebsiella pneumoniae [Tondervik 2010]
- V6I/T85A (activity against poly(beta-D-mannuronic acid/alpha-L-guluronic acid) is 23.6 U/mg, against poly(alpha-L-guluronic acid) 2.2 U/mg. Ratio of activities 0.1); Klebsiella pneumoniae [Tondervik 2010]
- W467A (0.45% of wild-type activity); Agrobacterium tumefaciens [Ochiai 2010]
- Y258A (site-directed mutagenesis, inactive mutant); Saccharophagus degradans [Park 2014]
- Y365F (0.011% of wild-type activity); Agrobacterium tumefaciens [Ochiai 2010]
- Y450A (site-directed mutagenesis, inactive mutant); Saccharophagus degradans [Park 2014]

Subunits:
- 2 * 265000-29000, recombinant His-tagged enzyme, SDS-PAGE; Zobellia galactanivorans [Thomas 2013]
- overall structure of AlyA1PL7 is a PL7 beta-sandwich jelly roll-fold, formed by two anti-parallel beta-sheets stacked against each other. The outer convex sheet is composed of five beta-strands, and the inner concave sheet is composed of seven beta-strands, forming a groove that harbors the catalytic active site; Zobellia galactanivorans [Thomas 2013]
- purification leads to a mixture of three monomeric alginate lyases with molecular masses of 60.25, 36, and 23 kDa; Pseudomonas sp. [Li 2011b]
- transcription of the alyA gene leads to a 43-kDa protein, which is the derivative of the nascent alyA gene product lacking the N-terminal 22 amino-acid signal peptide, and to 33- and 30.5-kDa proteins, which are the C-terminal portions of the nascent alyA gene products that start from the amino-acid residue positions 148 and 162, respectively; Pseudoalteromonas atlantica [Matsushima 2010]
- x * 25009, calculated; Vibrio sp. [Uchimura 2010]
- x * 25320, calculated from sequence, including His-tag; Isoptericola halotolerans [Zhu 2018b]
- x * 28000, SDS-PAGE; Isoptericola halotolerans [Dou 2013]
- x * 32000, SDS-PAGE; Pseudoalteromonas sp. [Li 2011c]
- x * 32700, recombinant His-tagged enzyme without, SDS-PAGE; Saccharophagus degradans [Kim 2012b]
- x * 33900, SDS-PAGE; Alteromonas sp. [Iwamoto 2001]
- x * 33900, calculated from sequence, x * 34000, SDS-PAGe recombinant protein with His-tag; Wenyingzhuangia fucanilytica [Pei 2019]
- x * 34500, calculated from amino acid sequence; Flammeovirga sp. NJ-04 [Zhu 2019]
- x * 35000, SDS-PAGE; Flammeovirga sp. NJ-04 [Zhu 2019]
- x * 35000, SDS-PAGE, x * 35400, MALDI-TOF, x * 35700, calculated from sequence, mature protein; Cobetia sp. NAP1 [Yagi 2016]
- x * 35000, SDS-PAGE, x * 36376, calculated from sequence; Shewanella sp. YH1 [Yagi 2018]
- x * 36000, SDS-PAGE; Pseudomonas sp. [Miyazaki 2001]
- x * 37000, SDS-PAGE; Vibrio sp. [Wang 2013]
- x * 37573, sequence calculation, x * 43000, recombinant His-tagged enzyme, SDS-PAGE; Saccharophagus sp. Myt-1 [Sakatoku 2013]
- x * 45000 plus x * 50000, SDS-PAGE; Aspergillus oryzae [Singh 2011]
- x * 45500, recombinant enzyme with signal peptide, x * 42400, recombinant enzyme without signal peptide, calulated; Pseudomonas sp. [Kam 2011]
- x * 47800, recombinant His-tagged enzyme, SDS-PAGE; Stenotrophomonas maltophilia [Lee 2012]
- x * 50190, calculated from sequence, x * 50000, SDS-PAGE; Vibrio sp. NJ-04 [Zhu 2018a]
- x * 50650, calculated from sequence; Flammeovirga sp. MY04 [Cheng 2017]
- x * 54120, calculated from sequence, x * 55050, SDS-PAGE, mature enzyme; Vibrio sp. W13 [Zhu 2015]
- x * 54426, calculated; Vibrio sp. [Uchimura 2010]
- x * 60250, isoform A, x * 36000, isoform B, x * 23000, isoform C, SDS-PAGE; Pseudomonas fluorescens [Li 2011a]
- x * 61000, calculated from sequence; Flammeovirga sp. MY04 [Han 2016]
- x * 63000; Flavobacterium sp. [Hisano 1994]
- x * 77500, SDS-PAGE of recombinant protein used to maltose binding protein; uncultured bacterium [Sim 2012]
- x * 79900, including signal peptide, x * 78000, without signal peptide, calculated. x * 80000, SDS-PAGE; Sphingomonas sp. [Park 2012]
- x * 81020, calculated from sequence, x * 81000, SDS-PAGE; Vibrio sp. W13 [Yu 2018]
- x * 81600, about, sequence calculation, x * 79100, recombinant enzyme, SDS-PAGE; Saccharophagus degradans [Kim 2012a]
- homodimer (structure analysis, SDS-PAGE and analytical gel filtration, overview); Saccharophagus degradans [Park 2014]
- monomer; Bacillus sp. (in: Bacteria) [Hisano 1994]
- monomer (1 * 26000, SDS-PAGE); Microbulbifer sp. ALW1 [Zhu 2016]
- monomer (1 * 27000, SDS-PAGE); Corynebacterium sp. [Matsubara 1998a]
- monomer (1 * 28000); Isoptericola halotolerans [Dou 2013]
- monomer (1 * 29643, calculated, 1 * 28000, SDS-PAGE); Vibrio sp. [Uchimura 2010]
- monomer (1 * 31000, SDS-PAGE); Lambis sp. AAB-2014 [SilChenko 2013]
- monomer (1 * 31600, intracellular, SDS-PAGE); Klebsiella aerogenes [Lange 1989]
- monomer (1 * 38000, SDS-PAGE); Enterobacter cloacae [Nibu 1995]
- monomer (1 * 38300, calculated from sequence, 1 * 38000, SDS-PAGE); Vibrio splendidus [Badur 2015]
- monomer (1 * 38600, calculated from sequence, 1 * 38000, SDS-PAGE); Vibrio splendidus [Badur 2015]
- monomer (1 * 41000, SDS-PAGE); Bacillus sp. (in: Bacteria) [Nakagawa 1998]
- monomer (1 * 43000, SDS-PAGE); Sphingobacterium multivorum [Takeuchi 1997]
- monomer or dimer (x * 42000, recombinant His-tagged enzyme, SDS-PAGE); Zobellia galactanivorans [Thomas 2013]
- x * 59000, calculated from sequence, without signal peptide; Flammeovirga sp. NJ-04 [Zhu 2017]

Molecular weight:
- 23000 Da (gel filtration); Alteromonas sp. [Iwamoto 2001]
- 23000 Da (x * 60250, isoform A, x * 36000, isoform B, x * 23000, isoform C, SDS-PAGE); Pseudomonas fluorescens [Li 2011a]
- 25000 Da (A1-II, SDS-PAGE); Sphingomonas sp. [Yamasaki 2005]
- 25009 Da (x * 25009, calculated); Vibrio sp. [Uchimura 2010]
- 25270 Da (MALDI-TOF mass spectrometry); Lambis sp. AAB-2014 [SilChenko 2013]
- 26000 Da (gel filtration); Microbulbifer sp. ALW1 [Zhu 2016]
- 27000 Da (gel filtration); Corynebacterium sp. [Matsubara 1998a]
- 28000 Da; Isoptericola halotolerans [Dou 2013]
- 28000 Da (1 * 29643, calculated, 1 * 28000, SDS-PAGE); Vibrio sp. [Uchimura 2010]
- 28000 Da (intracellular, gel filtration); Klebsiella aerogenes [Lange 1989]
- 28000 Da (x * 28000, SDS-PAGE); Isoptericola halotolerans [Dou 2013]
- 28400 Da (amino acid analysis); Corynebacterium sp. [Matsubara 1998a]
- 28600 Da; Corynebacterium sp. [Wong 2000]
- 29643 Da (1 * 29643, calculated, 1 * 28000, SDS-PAGE); Vibrio sp. [Uchimura 2010]
- 31000 Da (1 * 31000, SDS-PAGE); Lambis sp. AAB-2014 [SilChenko 2013]
- 31000 Da (SDS-PAGE); Agarivorans sp. [Coulson-Thomas 2008]
- 31000 Da (gel filtration); Vibrio sp. [Uchimura 2010]
- 31600 Da (1 * 31600, intracellular, SDS-PAGE); Klebsiella aerogenes [Lange 1989]
- 32000 Da; Enterobacter cloacae, Pseudoalteromonas elyakovii [Wong 2000]
- 32000 Da (gel filtration); Enterobacter cloacae [Nibu 1995]
- 32000 Da (x * 32000, SDS-PAGE); Pseudoalteromonas sp. [Li 2011c]
- 32700 Da (x * 32700, recombinant His-tagged enzyme without, SDS-PAGE); Saccharophagus degradans [Kim 2012b]
- 33900 Da (x * 33900, SDS-PAGE); Alteromonas sp. [Iwamoto 2001]
- 35200 Da (gel filtration); Vibrio splendidus [Badur 2015]
- 36000 Da (x * 36000, SDS-PAGE); Pseudomonas sp. [Miyazaki 2001]
- 36000 Da (x * 60250, isoform A, x * 36000, isoform B, x * 23000, isoform C, SDS-PAGE); Pseudomonas fluorescens [Li 2011a]
- 36500 Da (gel filtration); Vibrio splendidus [Badur 2015]
- 37000 Da (x * 37000, SDS-PAGE); Vibrio sp. [Wang 2013]
- 37573 Da (x * 37573, sequence calculation, x * 43000, recombinant His-tagged enzyme, SDS-PAGE); Saccharophagus sp. Myt-1 [Sakatoku 2013]
- 38000 Da; Sargassum sp. [Wong 2000]
- 38000 Da (1 * 38000, SDS-PAGE); Enterobacter cloacae [Nibu 1995]
- 38300 Da (monomeric recombinant His-tagged enzyme, gel filtration); Zobellia galactanivorans [Thomas 2013]
- 39000 Da (Sephacryl S-200 HR column chromatography); Bacillus sp. (in: Bacteria) [Nakagawa 1998]
- 40000-42000 Da; Vibrio sp. [Wong 2000]
- 41000 Da (1 * 41000, SDS-PAGE); Bacillus sp. (in: Bacteria) [Nakagawa 1998]
- 41000 Da (gel filtration); Sphingobacterium multivorum [Takeuchi 1997]
- 42000 Da (x * 42000, recombinant His-tagged enzyme, SDS-PAGE); Zobellia galactanivorans [Thomas 2013]
- 42400 Da (x * 45500, recombinant enzyme with signal peptide, x * 42400, recombinant enzyme without signal peptide, calulated); Pseudomonas sp. [Kam 2011]
- 43000 Da (1 * 43000, SDS-PAGE); Sphingobacterium multivorum [Takeuchi 1997]
- 43000 Da (x * 37573, sequence calculation, x * 43000, recombinant His-tagged enzyme, SDS-PAGE); Saccharophagus sp. Myt-1 [Sakatoku 2013]
- 45000 Da (x * 45000 plus x * 50000, SDS-PAGE); Aspergillus oryzae [Singh 2011]
- 45500 Da (x * 45500, recombinant enzyme with signal peptide, x * 42400, recombinant enzyme without signal peptide, calulated); Pseudomonas sp. [Kam 2011]
- 47800 Da (x * 47800, recombinant His-tagged enzyme, SDS-PAGE); Stenotrophomonas maltophilia [Lee 2012]
- 50000 Da (x * 45000 plus x * 50000, SDS-PAGE); Aspergillus oryzae [Singh 2011]
- 54426 Da (x * 54426, calculated); Vibrio sp. [Uchimura 2010]
- 57000 Da; Vibrio harveyi [Wong 2000]
- 60250 Da (x * 60250, isoform A, x * 36000, isoform B, x * 23000, isoform C, SDS-PAGE); Pseudomonas fluorescens [Li 2011a]
- 63000 Da; Flavobacterium sp. [Hisano 1994]
- 69500 Da (dimeric recombinant His-tagged enzyme, gel filtration); Zobellia galactanivorans [Thomas 2013]
- 77500 Da (x * 77500, SDS-PAGE of recombinant protein used to maltose binding protein); uncultured bacterium [Sim 2012]
- 78000 Da (x * 79900, including signal peptide, x * 78000, without signal peptide, calculated. x * 80000, SDS-PAGE); Sphingomonas sp. [Park 2012]
- 79100 Da (x * 81600, about, sequence calculation, x * 79100, recombinant enzyme, SDS-PAGE); Saccharophagus degradans [Kim 2012a]
- 79900 Da (x * 79900, including signal peptide, x * 78000, without signal peptide, calculated. x * 80000, SDS-PAGE); Sphingomonas sp. [Park 2012]
- 80000 Da (x * 79900, including signal peptide, x * 78000, without signal peptide, calculated. x * 80000, SDS-PAGE); Sphingomonas sp. [Park 2012]
- 81600 Da (x * 81600, about, sequence calculation, x * 79100, recombinant enzyme, SDS-PAGE); Saccharophagus degradans [Kim 2012a]

pH optimum:
- 10; Agarivorans sp. [Coulson-Thomas 2008]
- 5; Lambis sp. AAB-2014 [SilChenko 2013]
- 5.5-7; Sphingomonas sp. A1 [Manns 2016]
- 6; Saccharophagus degradans, Flammeovirga sp. MY04 [Kim 2012a, Han 2016, Cheng 2017]
- 6.5; Aspergillus oryzae, Sphingomonas sp. [Singh 2011, Park 2012]
- 7; Klebsiella aerogenes, Corynebacterium sp., Pseudomonas fluorescens, Vibrio sp., Isoptericola halotolerans, Zobellia galactanivorans, uncultured bacterium, Vibrio sp. NJ-04, Vibrio sp. W13, Microbulbifer sp. ALW1, Persicobacter sp. CCB-QB2 [Boyd 1977, Lange 1989, Matsubara 1998a, Wong 2000, Li 2011a, Wang 2013, Dou 2013, Thomas 2013, Sim 2012, Zhu 2018a, Zhu 2015, Zhu 2016, Sim 2017]
- 7 (recombinant enzyme); Saccharophagus degradans [Kim 2012b]
- 7.4; Pseudoalteromonas atlantica [Matsushima 2010]
- 7.5; Bacillus sp. (in: Bacteria), Pseudomonas sp., Pseudoalteromonas elyakovii, Vibrio splendidus, Isoptericola halotolerans, Sphingobacterium multivorum, Flavobacterium sp. S20 [Nakagawa 1998, Wong 2000, Miyazaki 2001, Badur 2015, Zhu 2018b, Manns 2016]
- 7.5 (assay at); Zobellia galactanivorans, Saccharophagus degradans [Thomas 2013, Park 2014]
- 7.5 (intracellular enzyme); Enterobacter cloacae [Wong 2000]
- 7.6; Klebsiella pneumoniae [Wong 2000]
- 7.6-9; Vibrio sp. [Uchimura 2010]
- 7.8; Enterobacter cloacae, Vibrio harveyi [Nibu 1995, Wong 2000]
- 7.8 (extracellular enzyme); Enterobacter cloacae [Wong 2000]
- 8; Sphingobacterium multivorum, Gracilibacillus sp., Stenotrophomonas maltophilia, Vibrio splendidus, Cobetia sp. NAP1, Shewanella sp. YH1, Flammeovirga sp. NJ-04 [Takeuchi 1997, Tang 2011, Lee 2012, Badur 2015, Yagi 2016, Yagi 2018, Zhu 2019]
- 8.5; Vibrio sp., Pseudoalteromonas sp., Flavobacterium sp., Wenyingzhuangia fucanilytica [Wong 2000, Li 2011c, Huang 2013, Pei 2019]
- 8.5 (assay at); Alteromonas sp. [Iwamoto 2001]
- 8.7; Haliotis discus hannai [Inoue 2011]
- 9; Saccharophagus sp. Myt-1 [Sakatoku 2013]

pH range:
- pH profile, narrow activity range, overview; Zobellia galactanivorans [Thomas 2013]
- 4-10 (more than 80% of maximum activity); Vibrio sp. NJ-04 [Zhu 2018a]
- 4-6 (about 60% of maximum acivity); Persicobacter sp. CCB-QB2 [Sim 2017]
- 4-8.5 (no activity outside this range); Zobellia galactanivorans [Thomas 2013]
- 5-10 (more than 60% of maximum activity within); Flavobacterium sp. [Huang 2013]
- 5-11 (activity range, profile overview); Saccharophagus degradans [Kim 2012b]
- 5.5-9 (at least 30% of maximum activity); Microbulbifer sp. ALW1 [Zhu 2016]
- 5.5-9.5 (activity range, profile overview); Isoptericola halotolerans [Dou 2013]
- 6 (highest activity at pH 6.0, which sharply decreases when the pH is higher or lower than pH 6.0); Saccharophagus degradans [Kim 2012a]
- 6-7.5 (intracellular enzyme); Klebsiella aerogenes [Lange 1989]
- 6-9; Sphingobacterium multivorum [Takeuchi 1997]
- 6-9 (at least 50% of maximum activity); Cobetia sp. NAP1 [Yagi 2016]
- 6-9.5 (more than 70% activity between pH 6.0 and 9.5); Flammeovirga sp. NJ-04 [Zhu 2019]
- 7-10 (90% of maximal activity at pH 8.5 and pH 10.0, 30% at pH 7.5, inactive below, profile overview); Saccharophagus sp. Myt-1 [Sakatoku 2013]
- 7-8 (about 70% activity retained at pH 9.0); Bacillus sp. (in: Bacteria) [Nakagawa 1998]
- 7-9 (at least 70% of maximum activity); Shewanella sp. YH1 [Yagi 2018]
- 7.5-8 (maximal activity, slightly dependent on buffer composition); Alteromonas sp. [Iwamoto 2001]
- 8-9; Vibrio sp. [Uchimura 2010]

References:
[Nakagawa 1998] Nakagawa, A.; Ozaki, T.; Chubachi, K.; Hosoyama, T.; Okubo, T.; Iyobe, S.; Suzuki, T. An effective method for isolating alginate lyase-producing Bacillus sp. ATB-1015 strain and purification and characterization of the lyase (1998), J. Appl. Microbiol., 84, 328-335.
[Boyd 1977] Boyd, J.; Turvey, J.R. Isolation of poly-alpha-L-guluronate lyase from Klebsiella aerogenes (1977), Carbohydr. Res., 57, 163-171.
[Lange 1989] Lange, B.; Wingender, J.; Winkler, U.K. Isolation and characterization of an alginate lyase from Klebsiella aerogenes (1989), Arch. Microbiol., 152, 302-308.
[Hisano 1994] Hisano, T.; Nishimura, M.; Yamashita, T.; Imanaka, T.; Muramatsu, T.; Kimura, A.; Murata, K. A simple method for determination of substrate specificity of alginate lyases (1994), J. Ferment. Bioeng., 78, 182-184.
[Nibu 1995] Nibu, Y.; Satoh, T.; Nishi, Y.; Takeuchi, T.; Murata, K.; Kusakabe, I. Purification and characterization of extracellular alginate lyase from Enterobacter cloacae M-1 (1995), Biosci. Biotechnol. Biochem., 59, 632-637.
[Takeuchi 1997] Takeuchi, T.; Nibu, Y.; Murata, K.; Kusakabe, I. Purification and characterization of endo poly (alpha-L-guluronate) lyase in the enzyme system from Flavobacterium multivorum (1997), Food Sci. Technol. Int., 3, 22-26.
[Matsubara 1998a] Matsubara, Y.; Kawada, R.; Iwasaki, K.; Oda, T.; Muramatsu, T. Extracellular poly(alpha-L-guluronate)lyase from Corynebacterium sp.: purification, characteristics, and conformational properties (1998), J. Protein Chem., 17, 29-36.
[Wong 2000] Wong, T.Y.; Preston, L.A.; Schiller, N.L. Alginate lyase: review of major sources and enzyme characteristics, structure-function analysis, biological roles, and applications (2000), Annu. Rev. Microbiol., 54, 289-340.
[Iwamoto 2001] Iwamoto, Y.; Araki, R.; Iriyama, K.; Oda, T.; Fukuda, H.; Hayashida, S.; Muramatsu, T. Purification and characterization of bifunctional alginate lyase from Alteromonas sp. strain no. 272 and its action on saturated oligomeric substrates (2001), Biosci. Biotechnol. Biochem., 65, 133-142.
[Miyazaki 2001] Miyazaki, M.; Obata, J.; Iwamoto, Y.; Oda, T.; Muramatsu, T. Calcium-sensitive extracellular poly(alpha-L-guluronate) lyase from a marine bacterium Pseudomonas sp. strain F6: Purification and some properties (2001), Fish. Sci., 67, 956-964.
[Yamasaki 2005] Yamasaki, M.; Ogura, K.; Moriwaki, S.; Hashimoto, W.; Murata, K.; Mikami, B. Crystallization and preliminary X-ray analysis of alginate lyases A1-II and A1-II' from Sphingomonas sp. A1 (2005), Acta Crystallogr. Sect. F, 61, 288-290.
[Coulson-Thomas 2008] Coulson-Thomas, Y.M.; Coulson-Thomas, V.J.; Filippo, T.R.; Mortara, R.A.; da Silveira, R.B.; Nader, H.B.; Porcionatto, M.A. Adult bone marrow-derived mononuclear cells expressing chondroitinase AC transplanted into CNS injury sites promote local brain chondroitin sulphate degradation (2008), J. Neurosci. Methods, 171, 19-29.
[Matsushima 2010] Matsushima, R.; Danno, H.; Uchida, M.; Ishihara, K.; Suzuki, T.; Kaneniwa, M.; Ohtsubo, Y.; Nagata, Y.; Tsuda, M. Analysis of extracellular alginate lyase and its gene from a marine bacterial strain, Pseudoalteromonas atlantica AR06 (2010), Appl. Microbiol. Biotechnol., 86, 567-576.
[Ochiai 2010] Ochiai, A.; Yamasaki, M.; Mikami, B.; Hashimoto, W.; Murata, K. Crystal structure of exotype alginate lyase Atu3025 from Agrobacterium tumefaciens (2010), J. Biol. Chem., 285, 24519-24528.
[Uchimura 2010] Uchimura, K.; Miyazaki, M.; Nogi, Y.; Kobayashi, T.; Horikoshi, K. Cloning and sequencing of alginate lyase genes from deep-sea strains of Vibrio and Agarivorans and characterization of a new Vibrio enzyme (2010), Mar. Biotechnol., 12, 526-533.
[Inoue 2011] Inoue, A.; Mashino, C.; Kodama, T.; Ojima, T. Protoplast preparation from Laminaria japonica with recombinant alginate lyase and cellulase (2011), Mar. Biotechnol., 13, 256-263.
[Li 2011a] Li, L.; Jiang, X.; Guan, H.; Wang, P.; Guo, H. Three alginate lyases from marine bacterium Pseudomonas fluorescens HZJ216: Purification and characterization (2011), Appl. Biochem. Biotechnol., 164, 305-317.
[Li 2011b] Li, L.; Jiang, X.; Guan, H.; Wang, P. Preparation, purification and characterization of alginate oligosaccharides degraded by alginate lyase from Pseudomonas sp. HZJ 216 (2011), Carbohydr. Res., 346, 794-800.
[Tang 2011] Tang, J.; Zhou, Q.; Chu, H.; Nagata, S. Characterization of alginase and elicitor-active oligosaccharides from Gracilibacillus A7 in alleviating salt stress for Brassica campestris L (2011), J. Agric. Food Chem., 59, 7896-7901.
[Singh 2011] Singh, R.; Gupta, V.; Kumari, P.; Kumar, M.; Reddy, C.; Prasad, K.; Jha, B. Purification and partial characterization of an extracellular alginate lyase from Aspergillus oryzae isolated from brown seaweed (2011), J. Appl. Phycol., 23, 755-762.
[Tondervik 2010] Tondervik, A.; Klinkenberg, G.; Aarstad, O.; Drablos, F.; Ertesvag, H.; Ellingsen, T.; Skjak-Brak, G.; Valla, S.; Sletta, H. Isolation of mutant alginate lyases with cleavage specificity for Di-guluronic acid linkages (2010), J. Biol. Chem., 285, 35284-35292.
[Park 2012] Park, H.; Kam, N.; Lee, E.; Kim, H. Cloning and characterization of a novel oligoalginate lyase from a newly isolated bacterium Sphingomonas sp. MJ-3 (2012), Mar. Biotechnol., 14, 189-202.
[Li 2011c] Li, J.; Dong, S.; Song, J.; Li, C.; Chen, X.; Xie, B.; Zhang, Y. Purification and characterization of a bifunctional alginate lyase from Pseudoalteromonas sp. SM0524 (2011), Mar. Drugs, 9, 109-123.
[Kim 2012a] Kim, H.T.; Chung, J.H.; Wang, D.; Lee, J.; Woo, H.C.; Choi, I.G.; Kim, K.H. Depolymerization of alginate into a monomeric sugar acid using Alg17C, an exo-oligoalginate lyase cloned from Saccharophagus degradans 2-40 (2012), Appl. Microbiol. Biotechnol., 93, 2233-2239.
[Lee 2012] Lee, S.I.; Choi, S.H.; Lee, E.Y.; Kim, H.S. Molecular cloning, purification, and characterization of a novel polyMG-specific alginate lyase responsible for alginate MG block degradation in Stenotrophomas maltophilia KJ-2 (2012), Appl. Microbiol. Biotechnol., 95, 1643-1653.
[Kim 2012b] Kim, H.T.; Ko, H.J.; Kim, N.; Kim, D.; Lee, D.; Choi, I.G.; Woo, H.C.; Kim, M.D.; Kim, K.H. Characterization of a recombinant endo-type alginate lyase (Alg7D) from Saccharophagus degradans (2012), Biotechnol. Lett., 34, 1087-1092.
[Wang 2013] Wang, Y.; Guo, E.W.; Yu, W.G.; Han, F. Purification and characterization of a new alginate lyase from a marine bacterium Vibrio sp. (2013), Biotechnol. Lett., 35, 703-708.
[Kam 2011] Kam, N.; Park, Y.J.; Lee, E.Y.; Kim, H.S. Molecular identification of a polyM-specific alginate lyase from Pseudomonas sp. strain KS-408 for degradation of glycosidic linkages between two mannuronates or mannuronate and guluronate in alginate (2011), Can. J. Microbiol., 57, 1032-1041.
[Dou 2013] Dou, W.; Wei, D.; Li, H.; Li, H.; Rahman, M.M.; Shi, J.; Xu, Z.; Ma, Y. Purification and characterisation of a bifunctional alginate lyase from novel Isoptericola halotolerans CGMCC 5336 (2013), Carbohydr. Polym., 98, 1476-1482.
[SilChenko 2013] SilChenko, A.; Kusaikin, M.; Zakharenko, A.; Zvyagintseva, T. Isolation from the marine mollusk Lambis sp. and catalytic properties of an alginate lyase with rare substrate specificity (2013), Chem. Nat. Compd., 49, 215-218.
[Thomas 2013] Thomas, F.; Lundqvist, L.C.; Jam, M.; Jeudy, A.; Barbeyron, T.; Sandstroem, C.; Michel, G.; Czjzek, M. Comparative characterization of two marine alginate lyases from Zobellia galactanivorans reveals distinct modes of action and exquisite adaptation to their natural substrate (2013), J. Biol. Chem., 288, 23021-23037.
[Park 2014] Park, D.; Jagtap, S.; Nair, S.K. Structure of a PL17 family alginate lyase demonstrates functional similarities among exotype depolymerases (2014), J. Biol. Chem., 289, 8645-8655.
[Sim 2012] Sim, S.J.; Baik, K.S.; Park, S.C.; Choe, H.N.; Seong, C.N.; Shin, T.S.; Woo, H.C.; Cho, J.Y.; Kim, D. Characterization of alginate lyase gene using a metagenomic library constructed from the gut microflora of abalone (2012), J. Ind. Microbiol. Biotechnol., 39, 585-593.
[Huang 2013] Huang, L.; Zhou, J.; Li, X.; Peng, Q.; Lu, H.; Du, Y. Characterization of a new alginate lyase from newly isolated Flavobacterium sp. S20 (2013), J. Ind. Microbiol. Biotechnol., 40, 113-122.
[Sakatoku 2013] Sakatoku, A.; Tanaka, D.; Nakamura, S. Purification and characterization of an alkaliphilic alginate lyase AlgMytC from Saccharophagus sp. Myt-1 (2013), J. Microbiol. Biotechnol., 23, 872-877.
[Badur 2015] Badur, A.H.; Jagtap, S.S.; Yalamanchili, G.; Lee, J.K.; Zhao, H.; Rao, C.V. Alginate lyases from alginate-degrading Vibrio splendidus 12B01 are endolytic (2015), Appl. Environ. Microbiol., 81, 1865-1873 .
[Han 2016] Han, W.; Gu, J.; Cheng, Y.; Liu, H.; Li, Y.; Li, F. Novel alginate lyase (Aly5) from a polysaccharide-degrading marine bacterium, Flammeovirga sp. strain MY04 effects of module truncation on biochemical characteristics, alginate degradation patterns, and oligosaccharide-yielding properties (2016), Appl. Environ. Microbiol., 82, 364-374 .
[Cheng 2017] Cheng, Y.; Wang, D.; Gu, J.; Li, J.; Liu, H.; Li, F.; Han, W. Biochemical characteristics and variable alginate-degrading modes of a novel bifunctional endolytic alginate lyase (2017), Appl. Environ. Microbiol., 83, e01608 .
[Yagi 2016] Yagi, H.; Fujise, A.; Itabashi, N.; Ohshiro, T. Purification and characterization of a novel alginate lyase from the marine bacterium Cobetia sp. NAP1 isolated from brown algae (2016), Biosci. Biotechnol. Biochem., 80, 2338-2346 .
[Zhu 2017] Zhu, B.; Ni, F.; Sun, Y.; Yao, Z. Expression and characterization of a new heat-stable endo-type alginate lyase from deep-sea bacterium Flammeovirga sp. NJ-04 (2017), Extremophiles, 21, 1027-1036 .
[Yu 2018] Yu, Z.; Zhu, B.; Wang, W.; Tan, H.; Yin, H. Characterization of a new oligoalginate lyase from marine bacterium Vibrio sp. (2018), Int. J. Biol. Macromol., 112, 937-942 .
[Zhu 2018a] Zhu, B.; Ni, F.; Ning, L.; Sun, Y.; Yao, Z. Cloning and characterization of a new pH-stable alginate lyase with high salt tolerance from marine Vibrio sp. NJ-04 (2018), Int. J. Biol. Macromol., 115, 1063-1070 .
[Zhu 2015] Zhu, B.; Tan, H.; Qin, Y.; Xu, Q.; Du, Y.; Yin, H. Characterization of a new endo-type alginate lyase from Vibrio sp. W13 (2015), Int. J. Biol. Macromol., 75, 330-337 .
[Yagi 2018] Yagi, H.; Fujise, A.; Itabashi, N.; Ohshiro, T. Characterization of a novel endo-type alginate lyase derived from Shewanella sp. YH1 (2018), J. Biochem., 163, 341-350 .
[Zhu 2018b] Zhu, B.; Ning, L.; Jiang, Y.; Ge, L. Biochemical characterization and degradation pattern of a novel endo-type bifunctional alginate lyase AlyA from marine bacterium Isoptericola halotolerans (2018), Mar. Drugs, 16, 258 .
[Zhu 2016] Zhu, Y.; Wu, L.; Chen, Y.; Ni, H.; Xiao, A.; Cai, H. Characterization of an extracellular biofunctional alginate lyase from marine Microbulbifer sp. ALW1 and antioxidant activity of enzymatic hydrolysates (2016), Microbiol. Res., 182, 49-58 .
[Pei 2019] Pei, X.; Chang, Y.; Shen, J. Cloning, expression and characterization of an endo-acting bifunctional alginate lyase of marine bacterium Wenyingzhuangia fucanilytica (2019), Protein Expr. Purif., 154, 44-51 .
[Manns 2016] Manns, D.; Nyffenegger, C.; Saake, B.; Meyer, A. Impact of different alginate lyases on combined cellulase-lyase saccharification of brown seaweed (2016), RSC Adv., 6, 45392-45401 .
[Sim 2017] Sim, P.; Furusawa, G.; Teh, A. Functional and structural studies of a multidomain alginate lyase from Persicobacter sp. CCB-QB2 (2017), Sci. Rep., 7, 13656 .
[Zhu 2019] Zhu, B.; Ni, F.; Sun, Y.; Ning, L.; Yao, Z. Elucidation of degrading pattern and substrate recognition of a novel bifunctional alginate lyase from Flammeovirga sp. NJ-04 and its use for preparation alginate oligosaccharides (2019), Biotechnol. Biofuels, 12, 13.